Organism: Magnetococcus marinus (strain ATCC BAA-1437 / JCM 17883 / MC-1)

Sub-pathway: D-glyceraldehyde 3-phosphate and glycerone phosphate from D-glucose
Step 2 of 4: Glucose-6-phosphate isomerase, gene pgi (Mmc1_1935), UniProt A0L900, EC 5.3.1.9
  alpha-D-glucose 6-phosphate = beta-D-fructose 6-phosphate [RHEA:11816]
  Location: Cytoplasm
  Function: Catalyzes the reversible isomerization of glucose-6-phosphate to fructose-6-phosphate.
  Evidence for the pathway: by sequence model

Sub-pathway: D-glyceraldehyde 3-phosphate from glycerone phosphate
Step 1 of 1: Triosephosphate isomerase, gene tpiA (Mmc1_1885), UniProt A0L8V0, EC 5.3.1.1
  D-glyceraldehyde 3-phosphate = dihydroxyacetone phosphate [RHEA:18585]
  Location: Cytoplasm
  Evidence for the pathway: by sequence model

Sub-pathway: pyruvate from D-glyceraldehyde 3-phosphate
Step 3 of 5: 2,3-bisphosphoglycerate-independent phosphoglycerate mutase, gene gpmI (Mmc1_3511), UniProt A0LDF3, EC 5.4.2.12
  (2R)-2-phosphoglycerate = (2R)-3-phosphoglycerate [RHEA:15901]
  Cofactors: Mn(2+)
  Evidence for the pathway: by sequence model
Step 4 of 5: Enolase, gene eno (Mmc1_1562), UniProt A0L7X8, EC 4.2.1.11
  (2R)-2-phosphoglycerate = phosphoenolpyruvate + H2O [RHEA:10164]
  Cofactors: Mg(2+)
  Location: Cytoplasm. Secreted. Cell surface
  Function: Catalyzes the reversible conversion of 2-phosphoglycerate (2-PG) into phosphoenolpyruvate (PEP). It is essential for the degradation of carbohydrates via glycolysis.
  Evidence for the pathway: by sequence model

Pathway: glycolysis (carbohydrate degradation) in Magnetococcus marinus (strain ATCC BAA-1437 / JCM 17883 / MC-1).
